A drug group

Class
Gastrointestinal agent
DG01762  Antiemetic

This drug group is Netupitant.
KEGG drug group DG02843

Members
D05152  Netupitant (USAN/INN)
D11065  Fosnetupitant (USAN/INN)
D11370  Fosnetupitant chloride hydrochloride (JAN/USAN)  <JP>
